Receptor: NRP1+PLXNA1+PLXNA4
Organism: Homo sapiens

Ligands in cell-cell communication lists:
- SEMA3A (Semaphorin-3A): listed by ICELLNET v2; Semaphorin; PMID 21832283